Pathway: FAD biosynthesis
Organism: Methanothermus fervidus (strain ATCC 43054 / DSM 2088 / JCM 10308 / V24 S)

Class: Cofactor biosynthesis

Sub-pathway: FAD from FMN
Step 1 of 1: FAD synthase, gene ribL (Mfer_1172), UniProt E3GWN9, EC 2.7.7.2
  FMN + ATP + H(+) = FAD + diphosphate [RHEA:17237]
  Cofactors: a divalent metal cation
  Evidence for the pathway: by sequence model
